# CcpA regulon

Organism: Bacillus cereus ATCC 14579
Source: RegPrecise 3
Regulator type: Transcription factor
Size: 43 genes in 22 operons
Method: comparative genomics reconstruction; positions are relative to the first gene's start codon

Regulated operons:
Operon acoR
  Site: TTGAAAACGCTTTTAT at -78 (score 5)
  acoR (BC2766): Transcriptional activator of acetoin dehydrogenase operon AcoR
Operon lrgA-lrgB
  Site: ATGTAAACGCTTACTT at -59 (score 5)
  lrgA (BC5439): Antiholin-like protein LrgA
  lrgB (BC5438): LrgA-associated membrane protein LrgB
Operon sdhC-sdhA-sdhB-ysmA
  Site: ATGTATACGTTTTCTT at -178 (score 4.3)
  sdhC (BC4518): Succinate dehydrogenase cytochrome b558 subunit
  sdhA (BC4517): Succinate dehydrogenase flavoprotein subunit (EC 1.3.99.1)
  sdhB (BC4516): Succinate dehydrogenase iron-sulfur protein (EC 1.3.99.1)
  ysmA (BC4515): 4-hydroxybenzoyl-CoA thioesterase, putative
Operon iolJ
  Site: AAAAAAGCGTTTACAT at -184 (score 4.5)
  iolJ (BC5335): Fructose-bisphosphate aldolase class II (EC 4.1.2.13)
Operon sigL
  Site: ATTGAAGCGCTTACAA at 488 (score 4.6)
  sigL (BC5143): DNA-directed RNA polymerase sigma subunit SigL
Operon citS-citT
  Site: ATGAAAGCGTGTTCAT at -187 (score 4.9)
  citS (BC0936): Two-component sensor kinase
  citT (BC0937): Transcriptional regulatory protein
Operon yqgQ-glcK
  Site: ATGTGAACGTTTTCTT at -57 (score 4.3)
  yqgQ (BC4261): Hypothetical Cytosolic Protein
  glcK (BC4260): Glucokinase (EC 2.7.1.2)
Operon citH
  Site: TTGAAAGCGCAATCAT at -36 (score 5.1)
  citH (BC0562): Ca2+/citrate complex secondary transporter
Operon ywcJ
  Site: TTGTAAACGTTTTCTT at -136 (score 5.1)
  ywcJ (BC1308): Formate/nitrite family of transporters
Operon mrp
  Site: ATGTAAACGCATTTAT at -84 (score 4.5)
  mrp (BC0168): Scaffold protein for [4Fe-4S] cluster assembly ApbC, MRP-like
Operon dat
  Site: TTGTAAACGTTAACAA at -153 (score 5)
  dat (BC1396): Branched-chain amino acid aminotransferase (EC 2.6.1.42)
Operon lutA-lutB-lutC
  Site: AAGTAAGCGTTTTCTT at -122 (score 4.7)
  lutA (BC1303): Predicted L-lactate dehydrogenase, Fe-S oxidoreductase subunit
  lutB (BC1304): Predicted L-lactate dehydrogenase, Iron-sulfur cluster-binding subunit
  lutC (BC1305): Predicted L-lactate dehydrogenase, hypothetical protein subunit
Operon fruR-fruK-fruA
  Site: TTGTGACCGTTTTCAT at -46 (score 4.3)
  fruR (BC3720): Transcriptional regulator of fructose utilization, DeoR family
  fruK (BC3719): Tagatose-6-phosphate kinase (EC 2.7.1.144) / 1-phosphofructokinase (EC 2.7.1.56)
  fruA (BC3718): PTS system fructose-specific enzyme II, ABC subunits (EC 2.7.1.69)
Operon rbsR-rbsK-rbsD-rbsA-rbsC
  Site: CTGTAAACGGTTACAT at -35 (score 4.4)
  rbsR (BC0659): Ribose operon repressor, LacI family
  rbsK (BC0660): Ribokinase (EC 2.7.1.15)
  rbsD (BC0661): Ribose ABC transport system, high affinity permease RbsD (TC 3.A.1.2.1)
  rbsA (BC0662): Ribose ABC transport system, ATP-binding protein RbsA (TC 3.A.1.2.1)
  rbsC (BC0663): Ribose ABC transport system, permease protein RbsC (TC 3.A.1.2.1)
Operon glpF-glpK
  Site: TTGACACCGCTTTCAT at -191 (score 4.7)
  glpF (BC1034): Glycerol uptake facilitator protein
  glpK (BC1035): Glycerol kinase (EC 2.7.1.30)
Operon treP-treA
  Site: TTGATAACGCTTGCAG at 234 (score 4.4)
  treP (BC0631): PTS system, trehalose-specific enzyme II, BC component (EC 2.7.1.69)
  treA (BC0632): Trehalose-6-phosphate hydrolase (EC 3.2.1.93)
Operon BC3983-ccpC
  Site: ATGAAAACGCTGTCAT at -73 (score 5.1)
  BC3983: CBS domain containing protein
  ccpC (BC3982): Transcriptional regulators, LysR family
Operon BC0805-licR
  Sites: AAGAAAGCGGATTCAA at -105 (score 4.6); TTGAAAAGGTTTACAA at -42 (score 4.7)
  BC0805: Outer surface protein of unknown function, cellobiose operon
  licR (BC0806): Transcriptional antiterminator of lichenan operon, BglG family
Operon sacP-sacA-sacK
  Site: AAGAAAGCGTTGACAA at -158 (score 4.7)
  sacP (BC0775): PTS sucrose-specific enzyme IIBC component
  sacA (BC0774): Sucrose-6-phosphate hydrolase (EC 3.2.1.26)
  sacK (BC0773): Fructokinase (EC 2.7.1.4)
Operon glpT
  Site: ATAAAAACGTTTACAT at -184 (score 4.9)
  glpT (BC0656): MFS family major facilitator transporter, glycerol-3-phosphate:cation symporter
Operon odhA-odhB
  Site: AAGAAAACATTTACAT at -101 (score 4.3)
  odhA (BC1252): 2-oxoglutarate dehydrogenase E1 component (EC 1.2.4.2)
  odhB (BC1251): 2-oxoglutarate dehydrogenase E2 component
Operon drm
  Site: AAGAAAGCGTAAACAT at -222 (score 4.5)
  drm (BC4087): Phosphopentomutase (EC 5.4.2.7)

Biological process: Carbon catabolism
Effector: HPr, phosphocarrier protein
Regulator family: LacI
Regulator locus tag: BC4672
Regulog: CcpA - Bacillales
